Reactions and enzymes of one metabolic pathway
1. 4-hydroxy-4-methyl-2-oxoglutarate = 2 pyruvate
   enzyme: 4-hydroxy-4-methyl-2-oxoglutarate aldolase (EC 4.1.3.17) [Saccharomyces cerevisiae S288C YER010C; Arabidopsis thaliana At3g02770, At5g16450, At5g56260]
   note: natural substrates
   ids: KEGG R00008; MetaCyc 4.1.3.17-RXN; SABIO-RK 6474; BRENDA BR3367
2. 4-hydroxy-4-methyl-2-oxoglutarate + L-amino acid = 4-hydroxy-4-methyl-L-glutamate + 2-oxo carboxylate
   enzyme:  (EC 2.6.1)
   note: natural substrates, generic
   ids: MetaCyc RXN-16958
Gene names in square brackets are Swiss-Prot proteins with that EC number.

Pathway: 4-hydroxy-4-methyl-L-glutamate biosynthesis (MetaCyc pathway; reactions matched in BKMS-react)